BMP signal transduction
Bone morphogenetic protein signaling in inflammation. David H Wu, et al. Exp Biol Med (Maywood). 2019 Feb;244(2):147-156. PMC6405822, F1

BMP signal transduction. Bone morphogenetic proteins transduce signals in target cells by binding to a heterotetramic complex composed of two dimers of type I and type II receptors. This allows the constitutively active type II receptor to transphosphorylate the type I receptor, causing conformational changes that lead to activation of both canonical pathways and non-canonical pathways like the Rho-GTPase, JNK/P38, PI3K/AKT, and MAPK pathways. Through the canonical pathway, ligand-receptor complex formation leads to phosphorylation of R-Smads (Smad1/5/8), which are then able to form complexes with co-Smads (Smad4). Together, the complex translocates into the nucleus where it associates with coactivators and corepressors to regulate gene expression. BMP ligands can be regulated both by extracellular modulators including protein antagonists and by intracellular modulators like inhibitory Smads (Smad6/7). Adapted from Wang et al.45

Candidate Homo sapiens genes, from OCR of the figure and alias matching: SMAD5, SMAD1, SMAD4, SMAD6, SMAD7
